Alpha-ribazole biosynthesis in Vibrio parahaemolyticus serotype O3:K6 (strain RIMD 2210633)

Class: Nucleoside biosynthesis

Sub-pathway: alpha-ribazole from 5,6-dimethylbenzimidazole
Step 1 of 2: Nicotinate-nucleotide--dimethylbenzimidazole phosphoribosyltransferase, gene cobT (VP1304), UniProt Q87Q46, EC 2.4.2.21
  5,6-dimethylbenzimidazole + nicotinate beta-D-ribonucleotide = alpha-ribazole 5'-phosphate + nicotinate + H(+) [RHEA:11196]
  Function: Catalyzes the synthesis of alpha-ribazole-5'-phosphate from nicotinate mononucleotide (NAMN) and 5,6-dimethylbenzimidazole (DMB).
  Evidence for the pathway: by sequence model
